Spermidine biosynthesis in Pyrobaculum islandicum (strain DSM 4184 / JCM 9189 / GEO3)

Class: Amine and polyamine biosynthesis

Sub-pathway: spermidine from putrescine
Step 1 of 1: Polyamine aminopropyltransferase, gene speE (Pisl_1312), UniProt A1RU43, EC 2.5.1.16
  S-adenosyl 3-(methylsulfanyl)propylamine + putrescine = S-methyl-5'-thioadenosine + spermidine + H(+) [RHEA:12721]
  Location: Cytoplasm
  Evidence for the pathway: by sequence model
